Reaction: Thiamine diphosphate + Methylacetylphosphonate + GCL <-> GCL-1',4'-iminophosphonolactylThDP (SABIO-RK)

Escherichia coli: tartronate-semialdehyde synthase (EC 4.1.1.47), gcl (P0AEP7). Source: Glyoxylate carboligase: a unique thiamin diphosphate- dependent enzyme that can cycle between the 4'-aminopyrimidinium and 1',4'-iminopyrimidine tautomeric forms in the absence of the conserved glutamate (PMID 22970650).
  - Thiamine diphosphate + GCL + Methylacetylphosphonate => GCL-1',4'-iminophosphonolactylThDP; cofactor FAD, Mg2+